Kinetic measurements of one enzymatic reaction
Bifidobacterium longum: galactan 1,3-beta-galactosidase (EC 3.2.1.145), A0A061M1M5. Source: Bifidobacterium longum subsp. longum Exo-β-1,3-Galactanase, an enzyme for the degradation of type II arabinogalactan (PMID 24837371).
  forward direction

Reaction: H2O + (1->3)-beta-D-Galactopyranans <-> D-Galactose + (1->3)-beta-D-Galactopyranans (SABIO-RK)